Pathway: L-proline biosynthesis
Organism: Caulobacter vibrioides (strain ATCC 19089 / CIP 103742 / CB 15) (Caulobacter crescentus)

Class: Amino-acid biosynthesis

Sub-pathway: L-glutamate 5-semialdehyde from L-glutamate
Step 1 of 2: Glutamate 5-kinase, gene proB (CC_0314), UniProt Q9ABB6, EC 2.7.2.11
  L-glutamate + ATP = L-glutamyl 5-phosphate + ADP [RHEA:14877]
  Location: Cytoplasm
  Evidence for the pathway: by sequence model
Step 2 of 2: Gamma-glutamyl phosphate reductase, gene proA (CC_3430), UniProt Q9A2X6, EC 1.2.1.41
  L-glutamate 5-semialdehyde + phosphate + NADP(+) = L-glutamyl 5-phosphate + NADPH + H(+) [RHEA:19541]
  Location: Cytoplasm
  Evidence for the pathway: by sequence model
